Csrp1: innate immunity interactions
Curated in InnateDB. Organism: Mus musculus.

- Eed interacts with Csrp1 (physical association). coimmunoprecipitation, stem cell, embryo, PMID 24457600; affinity chromatography technology, PMID 24457600